Protein: EIF2AK3 (eukaryotic translation initiation factor 2 alpha kinase 3)
Species: Homo sapiens
Database: PhosphoSitePlus regulatory sites
Protein type: EC 2.7.11.1; KINASE; Kinase, protein; Membrane protein, integral; Protein kinase, Other; Protein kinase, Ser/Thr (non-receptor); Translation
UniProt: Q9NZJ5

Modified sites with a known effect (4):
- Y585 phosphorylation: NDIKNSGyISRYLTD | function: enzymatic activity, induced | process: signaling pathway regulation | note: STAT3 activation, PERK-JAK1-STAT3 pathway | PMID 25113558
- Y619 phosphorylation: NKVDDCNyAIKRIRL | domain Pkinase | function: enzymatic activity, induced | process: signaling pathway regulation | note: STAT3 activation, PERK-JAK1-STAT3 pathway | PMID 25113558
- S715 phosphorylation: HIEIIAPsPQRSRSF | function: phosphorylation | process: transcription, induced | note: induces phosphorylation of ELF2a | PMID 30045994
- T982 phosphorylation: MPAYARHtGQVGTKL | domain Pkinase | function: enzymatic activity, induced | process: cell cycle regulation; carcinogenesis, inhibited; apoptosis, induced | PMID 14676213; 31906029; 32811828; 34615996; 35331268
